Organism: Homo sapiens
Source: HPA subcellular, main location

Members (3):
1. AK7, CFAP61, MAP1S

Category: Cytosol;Principal piece